Aromatic Acid Breakdown in Escherichia coli IHE3034
Subsystem of iECOK1_1307, a genome-scale metabolic model of Escherichia coli IHE3034. It holds 1 reaction and 4 genes.

1. Phenylacetic acid transport via outer membrane porin
   Phenylacetic acid [extracellular space] <-> Phenylacetic acid [periplasm]
   Genes: phoE [ECOK1_0264] or ompF [ECOK1_0996] or ompN [ECOK1_1562] or ompC [ECOK1_2450]